PPP1R2C (Homo sapiens): relations recorded in Comparative Toxicogenomics Database
This database curates links between chemicals and genes. Its gene-to-gene pairs are inferred by rule, often only because both genes are linked to the same chemical, so the cited papers may not show a direct effect.

PPP1R2C is affected by CGP 52608 [PMID 28238834]; benzo[a]pyrene [PMID 27901495]; valproic acid [PMID 29154799].
PPP1R2C is in a complex with RORA.